lama1 (ZFIN:ZDB-GENE-060118-1)
GO-CAM causal activity model. Organism: Danio rerio.

Annotated activities:
- lama1 acts causally upstream of or within brain development [PMID 9007234]
- lama1 acts causally upstream of or within camera-type eye morphogenesis [PMID 27339294]
- lama1 acts causally upstream of or within blood vessel morphogenesis [PMID 16321372]
- lama1 acts causally upstream of or within brain morphogenesis [PMID 9007241]
- lama1 acts causally upstream of or within somite development [PMID 9007233]
- lama1 acts causally upstream of or within motor neuron axon guidance [PMID 16261616]
- lama1 acts causally upstream of or within blood vessel development [PMID 19458328]
- lama1 acts causally upstream of or within axonogenesis [PMID 18289389]
- lama1 acts causally upstream of or within camera-type eye development [PMID 16973147]
- lama1 acts causally upstream of or within axon guidance [PMID 9007241]
- lama1 acts causally upstream of or within eye development [PMID 9007234]
- lama1 acts causally upstream of or within notochord cell differentiation [PMID 9007234]
- lama1 acts causally upstream of or within retinal ganglion cell axon guidance [PMID 9007260]
- lama1 acts causally upstream of or within establishment of epithelial cell apical/basal polarity involved in camera-type eye morphogenesis [PMID 27339294]
- lama1 acts causally upstream of or within optokinetic behavior [PMID 17525225]
- lama1 acts causally upstream of or within notochord development [PMID 9007241]
- lama1 acts causally upstream of or within cornea development in camera-type eye [PMID 24526906]
- lama1 acts causally upstream of or within neuron migration [PMID 16261616]
- lama1 acts causally upstream of or within lens development in camera-type eye [PMID 16522196]
- lama1 acts causally upstream of or within notochord cell development [PMID 9007234]